Organism: Meyerozyma guilliermondii (strain ATCC 6260 / CBS 566 / DSM 6381 / JCM 1539 / NBRC 10279 / NRRL Y-324) (Yeast) (Candida guilliermondii)

Member: Dol-P-Man:Man(5)GlcNAc(2)-PP-Dol alpha-1,3-mannosyltransferase, gene ALG3, UniProt A5DJQ5, EC 2.4.1.258
  an alpha-D-Man-(1->2)-alpha-D-Man-(1->2)-alpha-D-Man-(1->3)-[alpha-D-Man-(1->6)]-beta-D-Man-(1->4)-beta-D-GlcNAc-(1->4)-alpha-D-GlcNAc-diphospho-di-trans,poly-cis-dolichol + a di-trans,poly-cis-dolichyl beta-D-mannosyl phosphate => an alpha-D-Man-(1->2)-alpha-D-Man-(1->2)-alpha-D-Man-(1->3)-[alpha-D-Man-(1->3)-alpha-D-Man-(1->6)]-beta-D-Man-(1->4)-beta-D-GlcNAc-(1->4)-alpha-D-GlcNAc-diphospho-di-trans,poly-cis-dolichol + a di-trans,poly-cis-dolichyl phosphate + H(+) [RHEA:29527]
  Location: Endoplasmic reticulum membrane; Multi-pass membrane protein
  Evidence for the pathway: by similarity

Pathway: protein glycosylation (protein modification) in Meyerozyma guilliermondii (strain ATCC 6260 / CBS 566 / DSM 6381 / JCM 1539 / NBRC 10279 / NRRL Y-324) (Yeast) (Candida guilliermondii).
